CIPK24
Arabidopsis thaliana, iPTMnet

Note: the organism is that of the substrates

Substrates (phosphorylation sites) (1):
- CBL10 (calcineurin B-like protein 10): S247 (UniProt); PMID 19448033
